EC 4.2.2.2: pectate lyase (BRENDA) (part 1 of 9)
Reaction: Eliminative cleavage of (1->4)-alpha-D-galacturonan to give oligosaccharides with 4-deoxy-alpha-D-galact-4-enuronosyl groups at their non-reducing ends
Class: Lyases > Carbon-oxygen lyases > Acting on polysaccharides
Synonyms: alkaline pectate lyase, alkaline polygalacturonate lyase, alpha-1,4-D-endopolygalacturonic acid lyase, Apel, AtPLL, Bsp165PelA, BxPEL1, BxPEL2, DKS1 pectate lyase, EC 4.2.99.3, endo-alpha-1,4-polygalacturonic acid lyase, endo-polygalacturonate trans-eliminase, endogalacturonate transeliminase, endopectin methyltranseliminase, FcPL1, Gr-PEL-2, Gr-PEL2, Hb-PEL-1, Hspel1, Hspel2, lyase, pectate, MdPL1, More, neutral-alkaline pectate lyase, NPLase, PATE, PCPEL2, pectate lyase, pectate lyase 10A, pectate lyase 2, pectate lyase 9A, pectate lyase A, pectate lyase B, pectate lyase C, pectate lyase E, pectate lyase I, pectate lyase L, pectate lyase Pel10A, pectate lyase Pel9A, pectate lyase PL 47, pectate transeliminase, pectic acid lyase, pectic acid transeliminase, pectic lyase, Pel, Pel I, Pel II, Pel III, Pel SWU, Pel-15, Pel-15E, Pel-15H, pel-2, Pel-22, Pel-66, Pel-90, Pel-BL11, Pel1, Pel10A, PEL168, Pel9A, PelA, PelB, pelC, PelD, PelE, PelI, PelN, PGA lyase, PGL, PL, PL D, PL I, PL-3, PL-STR, Pla, PLB, PLC, PLE, poly(1,4-alpha-D-galacturonide) lyase, poly-galacturonic acid trans-eliminase, polygalacturonate lyase, polygalacturonic acid lyase, polygalacturonic transeliminase, PPase-N, ScPL NP_626147, ScPL NP_627050, XcPL NP_636037, XcPL NP_638163
KEGG pathways: Pentose and glucuronate interconversions

Protein in Bacillus subtilis: studied in [Nasser 1993, Margesin 2005, Soriano 2006, Zhuge 2007, Wang 2009, Payasi 2009, Ouattara 2011]; IFO 3134 [Sakamoto 1994]; SO113 [Nasser 1990]; IFO3134 [Matsumoto 2002]; pel (P39116) [Zhuge 2008, Seyedarabi 2010, Wang 2018, Ali 2015]; A4GRK6 [Yadav 2009]; D8X180 (isolated from fermenting cocoa beans) [Ouattara 2010]; isolated from soil of a saline-alkaline field in Tianjin, China, gene Bsu11286Pel [Liu 2012]; pel (P39116) (gene pel168) [Zhang 2013]; I0BWH3 [Kumar 2015]; A0A286K338 [Zhou 2017c]
Natural substrates and products in Bacillus subtilis: enzyme production is repressed by glucose [Sakamoto 1994]
Substrates and products in Bacillus subtilis: pectin -> ? [Sakamoto 1994, Payasi 2009]; polygalacturonic acid -> unsaturated oligogalacturonate (activity decreases when the methoxyl content of the substrate increases) [Sakamoto 1994]; polygalacturonic acid -> ? [Matsumoto 2002]; pectin -> ? (of methyl esterification degree from 22% to 89%, maximal activity on 22% esterified citrus pectin) [Soriano 2006]; polygalacturonate -> ? [Soriano 2006]; polygalacturonate -> unsaturated oligo-galacturonides (the enzyme produces unsaturated oligo-galacturonides including unsaturated tri-galacturonic acid and unsaturated bi-galacturonic acid but not unsaturated mono-galacturonic acid) [Zhuge 2007]; polygalacturonic analysis of polygalacturonic acid degradation products by electrospray ionization-mass spectrometry reveal that the degradation products are unsaturated trigalacturonic acid and unsaturated bigalacturonic acid, which confirms that the enzyme catalyzes a trans-elimination reaction; products: (not stated) [Zhuge 2008]; polygalacturonate -> unsaturated polygalacturonic acid [Wang 2009]; digalacturonate is not cleaved at an appreciable rate [Seyedarabi 2010]; pectin -> ? (pectate lyases harness anti beta-elimination chemistry to cleave the alpha-1,4 linkage in the homogalacturonan region of plant cell wall pectin) [Seyedarabi 2010]; polygalacturonate -> unsaturated oligogalacturonides [Seyedarabi 2010, Wang 2018, Kumar 2015, Zhou 2017c]; tetragalacturonate -> ? [Seyedarabi 2010]; trigalacturonate -> ? [Seyedarabi 2010]; polygalacturonate -> unsaturated oligogalacturonides (pectate lyase cleaves the alpha-1,4 glycosidic bonds of polygalacturonate via a beta-elimination reaction) [Payasi 2009]; substrates are 45% methylated pectin or polygalacturonate [Ouattara 2010]; citrus pectin -> unsaturated oligogalacturonides [Kumar 2015]; citrus pectin -> unsaturated oligogalacturonate [Zhou 2017c]
Metals and ions in Bacillus subtilis: Ca2+ (activates) [Nasser 1990]; Ca2+ (maximal activity at 0.5-1 mM CaCl2) [Nasser 1990]; Ca2+ (71% of maximal activity in absence of Ca2+) [Margesin 2005]; Ca2+ (absolute requirement) [Soriano 2006]; Hg2+ (1 mM, can replace Ca2+ in activation) [Soriano 2006]; Ba2+ decreases activity [Zhuge 2008]; Ca2+ activity is not changed [Zhuge 2008]; Co2+ decreases activity [Zhuge 2008]; Cu2+ decreases activity [Zhuge 2008]; Fe2+ completely inactivates activity after incubation for 15 min [Zhuge 2008]; Mg2+ slightly increases activity [Zhuge 2008]; Mn2+ decreases activity [Zhuge 2008]; Na+ decreases activity [Zhuge 2008]; Ca2+ (the enzyme in the absence of substrate binds a single calcium ion, two additional calcium ions bind between enzyme and substrate carboxylates occupying the +1 subsite in the Michaelis complex) [Seyedarabi 2010]; Ca2+ (optimum Ca2+ concentration at 2.0 mM) [Payasi 2009]; Ca2+ (activates 263% at 0.2 mM) [Ouattara 2010]; Fe2+ and Cu2+ do not significantly affect the activity of Pel-66 [Ouattara 2010]; Ca2+ (required, activates the recombinant enzyme from Pichia pastoris by 26%) [Zhang 2013]; no or poor effect on the recombinant enzyme from Pichia pastoris by Sr2+, K+, and Li+ [Zhang 2013]; Ca2+ (activity of wild-type peaks at 1 mM Ca2+, and declines with the increase in Ca2+concentration) [Wang 2018]; Ca2+ (activity is lost at low pH because protonation of aspartates results in the loss of the two catalytic calcium-ions causing a profound failure to correctly organise the Michaelis complex) [Ali 2015]; Ca2+ (presence of Ca2+ stimulates a change in tertiary structure. Binding of Ca2+ and polygalacturonic acid to the active site may occur independently) [Kumar 2015]; Ba2+ (1 mM, 139% of initial activity) [Zhou 2017c]; Ca2+ (1 mM, 257% of initial activity) [Zhou 2017c]; Mg2+ (1 mM, 144% of initial activity) [Zhou 2017c]; Mn2+ (1 mM, 143% of initial activity) [Zhou 2017c]
Activators (+) in Bacillus subtilis: DMSO (24% activation at 0.5%) [Zhang 2013]; no or poor effect by Tween-80, methanol, ethanol, isopropyl alcohol at 0.5% [Zhang 2013]
Inhibitors (-) in Bacillus subtilis: 4-hydroxymercuribenzoate [Nasser 1993]; diethyldicarbonate [Nasser 1993]; NEM [Nasser 1993]; AgNO3 [Sakamoto 1994]; Ba2+ (Ba(CH3CO2)2) [Sakamoto 1994]; CdCl2 [Sakamoto 1994]; Co2+ (CoCl2) [Sakamoto 1994]; Cu2+ (CuSO4) [Sakamoto 1994]; Fe2+ (FeCl2) [Sakamoto 1994]; Hg2+ (HgCl2) [Sakamoto 1994]; Mn2+ (MnCl2) [Sakamoto 1994]; Ni2+ (NiCl2) [Sakamoto 1994]; Zn2+ (ZnCl2) [Sakamoto 1994]; EDTA [Nasser 1990]; EDTA (1 mM, 12% loss of activity) [Margesin 2005]; SDS (1%, strong inhibition) [Margesin 2005]; Ba2+ (38% inhibition at 0.2 mM) [Ouattara 2010]; Mg2+ (23% inhibition at 0.2 mM) [Ouattara 2010]; Mn2+ (94% inhibition at 0.2 mM) [Ouattara 2010]; Ni2+ (31% inhibition at 0.2 mM) [Ouattara 2010]; Se2+ (18% inhibition at 0.2 mM) [Ouattara 2010]; Zn2+ (88% inhibition at 0.2 mM) [Ouattara 2010]; Co2+ (53% inhibition at 5 mM) [Zhang 2013]; Cu2+ (93% inhibition at 5 mM) [Zhang 2013]; EDTA (complete inhibition at 5 mM) [Zhang 2013]; Fe3+ (41% inhibition at 5 mM) [Zhang 2013]; Hg2+ (complete inhibition at 5 mM) [Zhang 2013]; Mg2+ (64.5% inhibition at 5 mM) [Zhang 2013]; Mn2+ (91.5% inhibition at 5 mM) [Zhang 2013]; no or poor effect by Tween-80, methanol, ethanol, isopropyl alcohol at 0.5% [Zhang 2013]; Ni2+ (18% inhibition at 5 mM) [Zhang 2013]; SDS (complete inhibition at 0.5%) [Zhang 2013]; Zn2+ (63.5% inhibition at 5 mM) [Zhang 2013]; Cu2+ (1 mM, 77% of initial activity) [Zhou 2017c]; EDTA (1 mM, 17% of initial activity) [Zhou 2017c]
KM in Bacillus subtilis: Km for polygalacturonic acid: 0.862 g/l [Nasser 1990]; KM-value is 0.13 mg/ml for 22% esterified pectin, the KM-value is 0.15 mg/ml for polygalacturonic acid [Soriano 2006]; 0.19 mM for tetragalacturonate (at pH8.5 and in the presence of 5mMCa2+) [Seyedarabi 2010]; 1.2 mM for trigalacturonate (at pH8.5 and in the presence of 5mMCa2+) [Seyedarabi 2010]; for Polygalacturonate (Km value of wild-type 0.47 mg/ml, mutant V132F, 0.30 mg/ml, mutant K47E, 0.31 mg/ml, mutant K47E/V132F, 0.30 mg/ml, mutant K47D/V132F, 0.30 mg/ml, mutant K47D/V132F/R272W, 0.29 mg/ml, respectively, pH 9.5, 55°C) [Wang 2018]; for Polygalacturonate (Km value 0.312 mg/ml, pH 9.4, 50°C) [Zhou 2017c]
kcat in Bacillus subtilis: 340 s-1 for trigalacturonate (at pH8.5 and in the presence of 5mMCa2+) [Seyedarabi 2010]; 1000 s-1 for tetragalacturonate (at pH8.5 and in the presence of 5mMCa2+) [Seyedarabi 2010]; 1200 s-1 for Polygalacturonate (at pH8.5 and in the presence of 5mMCa2+) [Seyedarabi 2010]; 241 s-1 for Polygalacturonate (wild-type, pH 9.5, 55°C) [Wang 2018]; 354 s-1 for Polygalacturonate (mutant V132F, pH 9.5, 55°C) [Wang 2018]; 356 s-1 for Polygalacturonate (mutant K47E, pH 9.5, 55°C) [Wang 2018]; 365 s-1 for Polygalacturonate (mutant K47E/V132F, pH 9.5, 55°C) [Wang 2018]; 390 s-1 for Polygalacturonate (mutant K47D/V132F, pH 9.5, 55°C) [Wang 2018]; 461 s-1 for Polygalacturonate (mutant K47D/V132F/R272W, pH 9.5, 55°C) [Wang 2018]; 2300 s-1 for Polygalacturonate (pH 9.4, 50°C) [Zhou 2017c]
kcat/KM in Bacillus subtilis: for Polygalacturonate (kcat/Km value of wild-type 513 ml/mg/s, mutant V132F, 1179 ml/mg/s, mutant K47E, 1144 ml/mg/s, mutant K47E/V132F, 1216 ml/mg/s, mutant K47D/V132F, 1318 ml/mg/s, mutant K47D/V132F/R272W, 1568 ml/mg/s, respectively, pH 9.5, 55°C) [Wang 2018]; for Polygalacturonate (kcat/Km value 7372 ml/mg/s, pH 9.4, 50°C) [Zhou 2017c]
Specific activity in Bacillus subtilis: 444.6 µmol/min/mg (purified recombinant enzyme, pH 9.0, 50°C) [Liu 2012]; 1320 µmol/min/mg (purified recombinant enzyme from Pichia pastoris, pH 9.5, 50°C) [Zhang 2013]; 353.6 µmol/min/mg (wild-type, pH 9.5, 55°C) [Wang 2018]; 1493 µmol/min/mg (recombinant protein purified from inclusion bodies, pH 9.0, 50°C) [Kumar 2015]; 3194 µmol/min/mg (recombinant protein purified from soluble fraction, pH 9.0, 50°C) [Kumar 2015]; 1252 µmol/min/mg (pH 9.4, 50°C) [Zhou 2017c]
Function in Bacillus subtilis: implication of Bacillus sp. in the production of pectinolytic enzymes during cocoa fermentation [Ouattara 2011]; evolution (the mature Apel is structurally related to the enzymes in the polysaccharide lyase family 1) [Liu 2012]; Pel structure modeling, overview [Liu 2012]; physiological function (activity is lost at low pH because protonation of aspartates results in the loss of the two catalytic calcium-ions causing a profound failure to correctly organise the Michaelis complex) [Ali 2015]
Localisation in Bacillus subtilis: extracellular (secreted during the exponential death phase of growth, just before sporulation) [Nasser 1990]; extracellular [Margesin 2005, Zhou 2017c]
Source tissue in Bacillus subtilis: culture medium [Sakamoto 1994, Matsumoto 2002, Margesin 2005]; pectate lyase production in Bacilli studied is modulated by the growth phase and by the carbon source present in the medium, high level expression in Bacillus subtilis [Ouattara 2011]
Post-translational modification in Bacillus subtilis: glycoprotein (the enzyme has five putative N-glycosylation sites (Asn-X-Thr/Ser), three near to the N-terminus (N-48, N-127, N-184), and the other two near the C-terminus (N-345, N-351)) [Zhang 2013]
Variants in Bacillus subtilis: D173A (the mutation results in approximately 40% of wild type activity) [Seyedarabi 2010]; D173A/N180A/K247A (the mutation results in approximately 0.2% of wild type activity) [Seyedarabi 2010]; D173A/N180N (the mutation results in approximately 5% of wild type activity) [Seyedarabi 2010]; N180A (the mutation results in approximately 30% of wild type activity) [Seyedarabi 2010]; R279A (inactive) [Seyedarabi 2010]; K47D/V132F (2.2fold improvement in specific activity compared to wild-type) [Wang 2018]; K47D/V132F/R272W (specific activity is significantly improved by about 400% in the presence of 1 mM Ca2+. Half-life at 50°C is extended to 330 min. Mutant can significantly improve the wettability and softness of fabrics) [Wang 2018]; K47E (displays 1.8fold increase in activity, and half-life increased by 2.0fold at 50°C) [Wang 2018]; K47E/V132F (3.9fold improvement in specific activity compared to wild-type) [Wang 2018]; V132F (mutant shows 1.7fold increase in activity with wider pH stability) [Wang 2018]
Subunits in Bacillus subtilis: x * 42000, recombinant enzyme, SDS-PAGE [Nasser 1993]; x * 43000, SDS-PAGE [Sakamoto 1994]; x * 42000, SDS-PAGE [Nasser 1990]; x * 38500, SDS-PAGE [Margesin 2005]; x * 45498, sequence calculation, x * 38600, mature recombinant enzyme, SDS-PAGE [Liu 2012]; x * 48600-51400, recombinant enzyme from Pichia pastoris, SDS-PAGE, x * 46000, recombinant enzyme from Escherichia coli, SDS-PAGE [Zhang 2013]; x * 45470, MALDI-TOF [Kumar 2015]; x * 43100, SDS-PAGE [Zhou 2017c]
Molecular weight in Bacillus subtilis: 42000 Da (x * 42000, recombinant enzyme, SDS-PAGE) [Nasser 1993]; 32000 Da (gel filtration) [Sakamoto 1994]; 43000 Da (x * 43000, SDS-PAGE) [Sakamoto 1994]; 42000 Da (x * 42000, SDS-PAGE) [Nasser 1990]; 38500 Da (x * 38500, SDS-PAGE) [Margesin 2005]; 43640 deduced from cDNA [Zhuge 2008]; 23000 Da (SDS-PAGE) [Payasi 2009]; 42000 Da (SDS-PAGE) [Payasi 2009]; 38600 Da (x * 45498, sequence calculation, x * 38600, mature recombinant enzyme, SDS-PAGE) [Liu 2012]; 45498 Da (x * 45498, sequence calculation, x * 38600, mature recombinant enzyme, SDS-PAGE) [Liu 2012]; 46000 Da (x * 48600-51400, recombinant enzyme from Pichia pastoris, SDS-PAGE, x * 46000, recombinant enzyme from Escherichia coli, SDS-PAGE) [Zhang 2013]
pH optimum in Bacillus subtilis: 8 (at 37°C) [Sakamoto 1994]; 8.4 [Nasser 1990, Payasi 2009]; 7.5-8 [Margesin 2005]; 10 [Soriano 2006, Payasi 2009]; 9.4-10 [Zhuge 2007]; 9.4 (assay at) [Wang 2009]; 8 [Ouattara 2010]; 9 [Liu 2012]; 9.5 [Zhang 2013, Kumar 2015, Zhou 2017c]
pH range in Bacillus subtilis: 7-9 (pH 7.0: about 70% of maximal activity, pH 9.0: about 65% of maximal activity) [Margesin 2005]; 9-11 (pH 9: about 40% of maximal activity, pH 11: about 50% of maximal activity) [Soriano 2006]; 8.3-10.3 (pH 8.3: about 45% of maximal activity, pH 10.3: about 40% of maximal activity) [Zhuge 2007]; 3-10.5 (activity range) [Ouattara 2010]; 7-11 (activity range) [Liu 2012]; 6.5-9 (more than 80% of maximum activity) [Kumar 2015]
Temperature optimum in Bacillus subtilis: 60 °C (at pH 6.0) [Sakamoto 1994]; 42 °C [Nasser 1990]; 60 °C [Margesin 2005]; 65 °C [Soriano 2006, Zhuge 2007, Payasi 2009]; 65 [Zhuge 2008]; 40 °C [Payasi 2009]; 37 °C (assay at) [Ouattara 2010]; 50 °C [Liu 2012, Zhang 2013, Kumar 2015, Zhou 2017c]
Temperature range in Bacillus subtilis: 40-65 °C (40°C: about 40% of maximal activity, 65°C: about 65% of maximal activity) [Margesin 2005]; 50-80 °C (50°C: about 60% of maximal activity, 80°C: about 60% of maximal activity) [Soriano 2006]; 40-70 °C (40°C: about 30% of maximal activity, 45°C: about 55% of maximal activity, 70°C: about 35% of maximal activity) [Zhuge 2007]; 45 °C (assay at) [Wang 2009]; 30-70 °C (activity range) [Ouattara 2010, Liu 2012]
pI in Bacillus subtilis: 8.6 (isoelectric focusing) [Payasi 2009]; 9.6 (isoelectric focusing) [Payasi 2009]; 9.8 (isoelectric focusing) [Ouattara 2011]
pH stability in Bacillus subtilis: 3-10 (37°C, 16 h, stable) [Sakamoto 1994]; 9.4 (45°C, stable for 300 h) [Zhuge 2007]; 9.7 (45°C, about 30% loss of activity after 300 h) [Zhuge 2007]; 10.5 (45°C, about 40% loss of activity after 300 h) [Zhuge 2007]; 10.5 (45°C, about 55% loss of activity after 300 h) [Zhuge 2007]; 8.5 11 recombinant enzyme shows a wider pH and thermal stability spectrum than the purified pectate lyase from Bacillus subtilis WSHB04-02 Bacillus subtilis [Zhuge 2008]; 3-10 (pH ranging from 3.0 to 10.0 does not significantly influence the stability of the enzyme, but the enzyme seems to be more stable at its optimum pH) [Ouattara 2010]; 7-11.5 (purified recombinant enzyme, 2 h, stable up to pH 9.0, inactivation at pH 11.5) [Liu 2012]; 5-11 (2 h, 80% residual activity) [Zhou 2017c]
Thermal stability in Bacillus subtilis: 40-50 °C (pH 6.0, 30 min, stable) [Sakamoto 1994]; 35-45 °C (optimal stability) [Nasser 1990]; 65 °C (10 min, 50% loss of activity) [Nasser 1990]; 60 °C (pH 9.0, 15 min, about 20% loss of activity) [Margesin 2005]; 70 °C (pH 9.0, 15 min, 50% loss of activity) [Margesin 2005]; 45 °C (pH 9.4: stable for 300 h. pH 10.0: about 40% loss of activity after 300 h) [Zhuge 2007]; 50 °C (stable for 30 min) [Zhuge 2007]; 30 °C (purified recombinant enzyme, pH 9.0, 2 h, over 90% activity remaining) [Liu 2012]; 40 °C (purified recombinant enzyme, pH 9.0, 2 h, over 80% activity remaining) [Liu 2012]; 50 °C (purified recombinant enzyme, 2 h, 90% activity remaining) [Liu 2012]; 60 °C (purified recombinant enzyme, pH 9.0, half-life is 20 min, inactivation after 80 min) [Liu 2012]; 70 °C (purified recombinant enzyme, pH 9.0, half-life is about 12 min, inactivation after 60 min) [Liu 2012]; 60 °C (purified enzyme, 20 min, recombinant enzyme from Pichia pastoris retaines 26% activity, recombinant enzyme from Escherichia coli is inactivated) [Zhang 2013]; 50 °C (half-life 55 min, recombinant protein) [Kumar 2015]; 40-50 °C (2 h, 90% residual activity) [Zhou 2017c]
Storage in Bacillus subtilis: -20°C, 26% loss of activity after 10 days [Nasser 1990]; 4°C, 29% loss of activity after 10 days [Nasser 1990]
Crystal structure in Bacillus subtilis: R279A mutant, streak seeding pre-equilibrated protein drops, using 0.1 M sodium acetate (pH 4.6), 0.2 M ammonium acetate, and 18% (w/v) PEG 4000, supplemented with 20 mM trigalacturonate, 7 mM calcium chloride, and 15% glycerol as a cryoprotectant [Seyedarabi 2010]; crystals grown at pH 4.0, to 1.57 A resolution [Ali 2015]
Cloning in Bacillus subtilis: expression in Escherichia coli [Nasser 1993, Soriano 2006, Wang 2018, Kumar 2015]; pectate lyase gene fused to the pelB gene encoding the periplasmic secretion signal and the fusion gene is expressed under the control of the T7 promoter in a culture of Escherichia coli BL21DE3 [Matsumoto 2002]; gene encoding pectate lyase is amplified by PCR, fused with a periplasmic secretion signal peptide sequence, pelB, from pET22b(+), cloned and expressed in Escherichia coli cells using a temperature control vector, pHsh [Zhuge 2007]; recombinantly expressed in Pichia pastoris [Zhuge 2008]; recombinantly expressed in Pichia pastoris. The ratio of methanol to cell concentration has a significant influence on PGL production. An advanced glycerol exponential feeding strategy is developed for biomass accumulation in cell growth phase, by which cell concentration reaches 140 g/L after 19 h glycerol feeding. In subsequent production phase, a methanol feeding profile is proposed according to the optimal ratio of methanol to cell concentration at a range of 0.163-0.171 g/g, and PGL activity and productivity reaches 430 U/ml and 4.34 U/ml/h, respectively [Wang 2009]; expressed in Escherichia coli BL21(DE3) cells [Seyedarabi 2010]; DNA and amino acid sequence determnination and analysis [Ouattara 2010]; gene Bsu11286Pel, DNA and amino acid sequence determination and analysis, recombinant expression in Bacillus subtilis strain WB600 [Liu 2012]; gene pel168, enzyme expression in Pichia pastoris strain and in Escherichia coli, the latter shows less glycosylation and thermostability [Zhang 2013]
Purification in Bacillus subtilis: single-step [Matsumoto 2002]; recombinant enzyme [Soriano 2006]; recombinant [Zhuge 2007]; using butyl-Toyopearl 650 column [Zhuge 2008]; ion exchange chromatography and gel filtration [Seyedarabi 2010]; native Pel-66 from supernatant by ammonium sulfate fractionation and cation exchange chromatography [Ouattara 2010]; recombinant enzyme 17.3fold from strain WB600 culture supernatant by ammonium sulfate fractionation, cation exchange chromatography, and gel filtration [Liu 2012]; recombinant protein, both from soluble fraction and from inclusion bodies [Kumar 2015]
Application in Bacillus subtilis: biotechnology (enhancing PGL production by controlling the optimal ratio provides an alternative approach to enhance heterologous protein production with Pichia pastoris) [Wang 2009]; environmental protection (the conventional degumming process of ramie with alkaline treatment at high temperature causes severe environmental pollution. Pectate lyases can be used to remove pectin from ramie in a degumming process with reduced environmental pollution and energy consumption) [Zhang 2013]; industry (the conventional degumming process of ramie with alkaline treatment at high temperature causes severe environmental pollution. Pectate lyases can be used to remove pectin from ramie in a degumming process with reduced environmental pollution and energy consumption) [Zhang 2013]
Names used in Bacillus subtilis: pectate lyase C [Soriano 2006]; pelC [Soriano 2006]; alkaline pectate lyase [Zhuge 2007, Liu 2012, Zhang 2013]; pectate lyase [Zhuge 2008]; alkaline polygalacturonate lyase [Wang 2009]; PGL [Wang 2009]; Pel [Seyedarabi 2010, Payasi 2009, Liu 2012]; PelA [Payasi 2009]; Pel-66 [Ouattara 2010]; Apel [Liu 2012]; pectate transeliminase [Liu 2012]; PEL168 [Zhang 2013]; C0W65_13990 (locus name) [Kumar 2015]
Specific activity (µmol/min/mg) in Bacillus subtilis: pectate lyase activity as high as 100 U/ml is attained in the fermentation broth of Pichia pastoris GS 115, which is about 10 times higher than when the gene is expressed in Escherichia coli [Zhuge 2008]
Temperature Stability [°C] in Bacillus subtilis: 55 enzyme is stable to incubation up to 55°C when incubated at various temperatures for 20 min in glycine-NaOH buffer (pH 9.4) [Zhuge 2008]
pH Optimum in Bacillus subtilis: 9.4 [Zhuge 2008]

Protein in Bacillus sp. (in: Bacteria): RK9 [Kelly 1978]; studied in [Kobayashi 1999a, Kobayashi 1999b, Akita 2000, Akita 2001, Soriano 2005, Payasi 2009, Zheng 2012]; TS 47 [Nakaniwa 2003, Takao 2000]; pel15H (Q9XDT1) [Ogawa 2000]; pel15E (Q9XDT2) [Sawada 2000]; Q9RHW0 (KSM-P15) [Hatada 2000]; pelA (Q9X6Z2) (BP-23) [Soriano 2000]; an endo-pectate lyase produced by a genetically modified Bacillus sp. is used [Kalantzi 2008]; pel (B1B6T1) [Sukhumsiirchart 2009]; pelA (D0VP31) [Li 2010]
Natural substrates and products in Bacillus sp. (in: Bacteria): constitutive enzyme [Kelly 1978]
Substrates and products in Bacillus sp. (in: Bacteria): pectic acid -> oligouronides of heterogeneous size (acid soluble) [Kelly 1978]; pectic acid amide -> ? (about 15% of activity with acid soluble pectic acid) [Kelly 1978]; pectin -> ? (at about 12% of the activity with acid soluble pectic acid) [Kelly 1978]; polygalacturonic acid -> unsaturated oligogalacturonate (random attack) [Kelly 1978]; polygalacturonic acid -> unsaturated oligogalacturonate [Kobayashi 1999a]; protopectinase-like activity on cotton fibers [Kobayashi 1999b]; polygalacturonic acid -> unsaturated oligogalacturonate (random attack; product: a mixture of 4,5-unsaturated oligogalacturonides, approximately molar ratios of 12:74:14 for monomer, dimer, and trimer, respectively) [Kobayashi 1999b]; pectin -> ? (with degrees of esterification of 31%, 63% and 94% is degraded with 103%, 84% and 46% of the activity with polygalacturonic acid) [Ogawa 2000]; polygalacturonic acid -> ? (degradation through an endo-type fashion) [Ogawa 2000]; pectin -> ? [Takao 2000, Payasi 2009]; polygalacturonic acid -> unsaturated galacturonate [Takao 2000]; protopectin -> pectin + ? [Takao 2000]; pectin -> ? (relative degradation rates of citrus pectin with methylation degrees 31%, 63% and 94% is 124%, 73% and 9% compared to polygalacturonic acid) [Sawada 2000]; polygalacturonic acid -> unsaturated oligogalacturonides [Sawada 2000]; polygalacturonic acid -> unsaturated oligogalacturonide [Hatada 2000]; pectin -> ? (of methyl esterification degree from 22-89%. Similar activity on polygalacturonic acid and on 89% esterified citrus pectin) [Soriano 2000]; polygalacturonate -> ? [Soriano 2000]; polygalacturonic acid -> 4,5-unsaturated digalacturonic acid + 4,5-unsaturated trigalacturonic acid + oligogalacturonic acid (product: unsaturated di- and trigalacturonic acids are mainly formed as the final products of degradation by Pel SWU) [Sukhumsiirchart 2009]; polygalacturonic acid -> unsaturated oligogalacturonate + ? (specific substrate, enzyme activity decreases when the methoxyl content of the substrate increases) [Sukhumsiirchart 2009]; citrus pectin -> ? (PelA shows 25% relative activity on citrus pectin compared to polygalacturonate) [Li 2010]; PelA does not show any activity on mannan, CMC, xylan, glucan, or soluble starch [Li 2010]; polygalacturonate -> unsaturated 4,5-digalacturonate + unsaturated 4,5-trigalacturonate + ? (the enzyme is specific toward alpha-1,4-galacturonic acid linkages of galactopolysaccharides; product: main products) [Li 2010]
Substrates and products in Bacillus sp. (in: Bacteria): polygalacturonate -> unsaturated oligogalacturonides (pectate lyase cleaves the alpha-1,4 glycosidic bonds of polygalacturonate via a beta-elimination reaction) [Payasi 2009]; trigalacturonate -> ? (enzyme and substrate-binding structures, overview) [Zheng 2012]
Metals and ions in Bacillus sp. (in: Bacteria): Ca2+ (activates) [Kelly 1978]; Ca2+ (optimal concentration: 0.4 mM) [Kelly 1978]; Ca2+ (restores activity of the EGTA-inactivated enzyme) [Kobayashi 1999a]; Mn2+ (restores activity of the EGTA-inactivated enzyme) [Kobayashi 1999a]; Sr2+ (restores activity of the EGTA-inactivated enzyme) [Kobayashi 1999a]; Ca2+ (structurally essential) [Akita 2001]; Ca2+ (required) [Ogawa 2000, Takao 2000]; Ca2+ (absolute requirement) [Sawada 2000]; Ca2+ (required for activity on pectic substrates, maximal activity at 0.5-0.75 mM CaCl2. Only 9% of maximal activity at 10 mM CaCl2) [Soriano 2000]; Ba2+ (the enzyme is activated slightly in the presence of BaCl2) [Sukhumsiirchart 2009]; Ca2+ (required for activity) [Sukhumsiirchart 2009]; Mg2+ (the enzyme is activated 40% in the presence of MgCl2) [Sukhumsiirchart 2009]; Ca2+ (Ca2+ is not required for activity on pectic substrates) [Li 2010]; Ca2+ (optimum concentration at 0.6 mM) [Payasi 2009]; Ca2+ (dependent on, binding structure, overview) [Zheng 2012]
Activators (+) in Bacillus sp. (in: Bacteria): Tris-HCl buffer (enzyme activity increases with increasing concentration of the buffer (20 mM to 1 M) and has highest activity at 1 M) [Sukhumsiirchart 2009]

References:
[Kelly 1978] Kelly, C.T.; Fogarty, W.M. Production and properties of polygalacturonate lyase by an alkalophilic microorganism Bacillus sp. RK9 (1978), Can. J. Microbiol., 24, 1164-1172.
[Kobayashi 1999a] Kobayashi, T.; Hatada, Y.; Higaki, N.; Lusterio, D.D.; Ozawa, T.; Koike, K.; Kawai, S.; Ito, S. Enzymatic properties and deduced amino acid sequence of a high-alkaline pectate lyase from an alkaliphilic Bacillus isolate (1999), Biochim. Biophys. Acta, 1427, 145-154.
[Nasser 1993] Nasser, W.; Awade, A.C.; Reverchon, S.; Robert-Baudouy, J. Pectate lyase from Bacillus subtilis: molecular characterization of the gene, and properties of the cloned enzyme (1993), FEBS Lett., 335, 319-326.
[Sakamoto 1994] Sakamoto, T.; Hours, R.A.; Sakai, T. Purification, characterization, and production of two pectic transeliminases with protopectinase activity from Bacillus subtilis (1994), Biosci. Biotechnol. Biochem., 58, 353-358.
[Nasser 1990] Nasser, W.; Chalet, F.; Robert-Baudouy, J. Purification and characterization of extracellular pectate lyase from Bacillus subtilis (1990), Biochimie, 72, 689-695.
[Kobayashi 1999b] Kobayashi, T.; Koike, K.; Yoshimatsu, T.; Higaki, N.; Suzumatsu, A.; Ozawa, T.; Hatada, Y.; Ito, S. Purification and properties of a low-molecular-weight, high-alkaline pectate lyase from an alkaliphilic strain of Bacillus (1999), Biosci. Biotechnol. Biochem., 63, 65-72.
[Akita 2000] Akita, M.; Suzuki, A.; Kobayashi, T.; Ito, S.; Yamane, T. Crystallization and preliminary X-ray analysis of high-alkaline pectate lyase (2000), Acta Crystallogr. Sect. D, 56, 749-750.
[Akita 2001] Akita, M.; Suzuki, A.; Kobayashi, T.; Ito, S.; Yamane, T. The first structure of pectate lyase belonging to polysaccharide lyase family 3 (2001), Acta Crystallogr. Sect. D, 57, 1786-1792.
[Nakaniwa 2003] Nakaniwa, T.; Tada, T.; Ishii, K.; Takao, M.; Sakai, T.; Nishimura, K. Crystallization and preliminary X-ray analysis of a thermostable pectate lyase PL 47 from Bacillus sp. TS 47 (2003), Acta Crystallogr. Sect. D, 59, 341-342.
[Matsumoto 2002] Matsumoto, T.; Katsura, D.; Kondo, A.; Fukuda, H. Efficient secretory overexpression of Bacillus subtilis pectate lyase in Escherichia coli and single-step purification (2002), Biochem. Eng. J., 12, 175-179.
[Ogawa 2000] Ogawa, A.; Sawada, K.; Saito, K.; Hakamada, Y.; Sumitomo, N.; Hatada, Y.; Kobayashi, T.; Ito, S. A new high-alkaline and high-molecular-weight pectate lyase from a Bacillus isolate: enzymatic properties and cloning of the gene for the enzyme (2000), Biosci. Biotechnol. Biochem., 64, 1133-1141.
[Takao 2000] Takao, M.; Nakaniwa, T.; Yoshikawa, K.; Terashita, T.; Sakai, T. Purification and characterization of thermostable pectate lyase with protopectinase activity from thermophilic Bacillus sp. TS 47 (2000), Biosci. Biotechnol. Biochem., 64, 2360-2367.
[Sawada 2000] Sawada, K.; Ogawa, A.; Ozawa, T.; Sumitomo, N.; Hatada, Y.; Kobayashi, T.; Ito, S. Nucleotide and amino-acid sequences of a new-type pectate lyase from an alkaliphilic strain of Bacillus (2000), Eur. J. Biochem., 267, 1510-1515.
[Hatada 2000] Hatada, Y.; Saito, K.; Koike, K.; Yoshimatsu, T.; Ozawa, T.; Kobayashi, T.; Ito, S. Deduced amino-acid sequence and possible catalytic residues of a novel pectate lyase from an alkaliphilic strain of Bacillus (2000), Eur. J. Biochem., 267, 2268-2275.
[Soriano 2000] Soriano, M.; Blanco, A.; Diaz, P.; Pastor, F.I. An unusual pectate lyase from a Bacillus sp. with high activity on pectin: cloning and characterization (2000), Microbiology, 146, 89-95.
[Soriano 2005] Soriano, M.; Diaz, P.; Pastor, F.I. Pectinolytic systems of two aerobic sporogenous bacterial strains with high activity on pectin (2005), Curr. Microbiol., 50, 114-118.
[Margesin 2005] Margesin, R.; Fauster, V.; Fonteyne, P.A. Characterization of cold-active pectate lyase from psychrophilic Mrakia frigida (2005), Lett. Appl. Microbiol., 40, 453-459.
[Soriano 2006] Soriano, M.; Diaz, P.; Pastor, F.I.J. Pectate lyase C from Bacillus subtilis: a novel endo-cleaving enzyme with activity on highly methylated pectin (2006), Microbiology, 152, 617-625.
[Zhuge 2007] Zhuge, B.; Du, G.C.; Shen, W.; Zhuge, J.; Chen, J. Efficient secretory expression of an alkaline pectate lyase gene from Bacillus subtilis in E. coli and the purification and characterization of the protein (2007), Biotechnol. Lett., 29, 405-410.
[Zhuge 2008] Zhuge, B.; Du, G.; Shen, W.; Zhuge, J.; Chen, J. Expression of a Bacillus subtilis pectate lyase gene in Pichia pastoris (2008), Biochem. Eng. J., 40, 92-98.
[Wang 2009] Wang, Y.; Wang, Z.; Du, G.; Hua, Z.; Liu, L.; Li, J.; Chen, J. Enhancement of alkaline polygalacturonate lyase production in recombinant Pichia pastoris according to the ratio of methanol to cell concentration (2009), Biores. Technol., 100, 1343-1349.
[Kalantzi 2008] Kalantzi, S.; Mamma, D.; Christakopoulos, P.; Kekos, D. Effect of pectate lyase bioscouring on physical, chemical and low-stress mechanical properties of cotton fabrics (2008), Biores. Technol., 99, 8185-8192.
[Seyedarabi 2010] Seyedarabi, A.; To, T.T.; Ali, S.; Hussain, S.; Fries, M.; Madsen, R.; Clausen, M.H.; Teixteira, S.; Brocklehurst, K.; Pickersgill, R.W. Structural insights into substrate specificity and the anti beta-elimination mechanism of pectate lyase (2010), Biochemistry, 49, 539-546.
[Yadav 2009] Yadav, P.K.; Singh, V.K.; Yadav, S.; Yadav, K.D.; Yadav, D. In silico analysis of pectin lyase and pectinase sequences (2009), Biochemistry, 74, 1049-1055.
[Sukhumsiirchart 2009] Sukhumsiirchart, W.; Kawanishi, S.; Deesukon, W.; Chansiri, K.; Kawasaki, H.; Sakamoto, T. Purification, characterization, and overexpression of thermophilic pectate lyase of Bacillus sp. RN1 isolated from a hot spring in Thailand (2009), Biosci. Biotechnol. Biochem., 73, 268-273.
[Li 2010] Li, G.; Rao, L.; Xue, Y.; Zhou, C.; Zhang, Y.; Ma, Y. Cloning, expression, and characterization of a highly active alkaline pectate lyase from alkaliphilic Bacillus sp. N16-5 (2010), J. Microbiol. Biotechnol., 20, 670-677.
[Payasi 2009] Payasi, A.; Sanwal, R.; Sanwal, G. Microbial pectate lyases: Characterization and enzymological properties (2009), World J. Microbiol. Biotechnol., 25, 1-14.
[Ouattara 2010] Ouattara, H.G.; Reverchon, S.; Niamke, S.L.; Nasser, W. Biochemical properties of pectate lyases produced by three different Bacillus strains isolated from fermenting cocoa beans and characterization of their cloned genes (2010), Appl. Environ. Microbiol., 76, 5214-5220.
[Ouattara 2011] Ouattara, H.G.; Reverchon, S.; Niamke, S.L.; Nasser, W. Molecular identification and pectate lyase production by Bacillus strains involved in cocoa fermentation (2011), Food Microbiol., 28, 1-8.
[Zheng 2012] Zheng, Y.; Huang, C.H.; Liu, W.; Ko, T.P.; Xue, Y.; Zhou, C.; Guo, R.T.; Ma, Y. Crystal structure and substrate-binding mode of a novel pectate lyase from alkaliphilic Bacillus sp. N16-5 (2012), Biochem. Biophys. Res. Commun., 420, 269-274.
[Liu 2012] Liu, Y.; Chen, G.; Wang, J.; Hao, Y.; Li, M.; Li, Y.; Hu, B.; Lu, F. Efficient expression of an alkaline pectate lyase gene from Bacillus subtilis and the characterization of the recombinant protein (2012), Biotechnol. Lett., 34, 109-115.
[Zhang 2013] Zhang, C.; Yao, J.; Zhou, C.; Mao, L.; Zhang, G.; Ma, Y. The alkaline pectate lyase PEL168 of Bacillus subtilis heterologously expressed in Pichia pastoris is more stable and efficient for degumming ramie fiber (2013), BMC Biotechnol., 13, 26.
[Wang 2018] Wang, X.; Lu, Z.; Xu, T.; Selvaraj, J.; Yi, L.; Zhang, G. Improving the specific activity and thermo-stability of alkaline pectate lyase from Bacillus subtilis 168 for bioscouring (2018), Biochem. Eng. J., 129, 74-83 .
[Ali 2015] Ali, S.; Sondergaard, C.R.; Teixeira, S.; Pickersgill, R.W. Structural insights into the loss of catalytic competence in pectate lyase activity at low pH (2015), FEBS Lett., 589, 3242-3246 .
[Kumar 2015] Kumar, S.; Jain, K.K.; Singh, A.; Panda, A.K.; Kuhad, R.C. Characterization of recombinant pectate lyase refolded from inclusion bodies generated in E. coli BL21(DE3) (2015), Protein Expr. Purif., 110, 43-51 .
[Zhou 2017c] Zhou, M.; Wu, J.; Wang, T.; Gao, L.; Yin, H.; Lue, X. The purification and characterization of a novel alkali-stable pectate lyase produced by Bacillus subtilis PB1 (2017), World J. Microbiol. Biotechnol., 33, 190 .